Olfr944 (MGI:MGI:3030778)
Organism: Mus musculus
Type: Gene Ontology causal activity model

Annotated activities:
- Or8g27 acts causally upstream of or within sensory perception of smell [sequence alignment: PMID 14611657]
- Or8g27 acts causally upstream of or within G protein-coupled receptor signaling pathway [sequence alignment: PMID 14611657]
- Or8g27 has olfactory receptor activity [sequence alignment: PMID 14611657]
Other statements:
- Or8g27 (located in membrane) [sequence alignment: PMID 14611657]